ginsenoside 6-O-glucosyltransferase
KEGG ortholog K23524
Symbol: UGTPg100
EC: 2.4.1.367

Reactions catalysed:
UDP-glucose + Ginsenoside F1 <=> UDP + Ginsenoside Rg1 (R12387)
UDP-glucose + Protopanaxatriol <=> UDP + Ginsenoside Rh1 (R12388)

Pathways:
Biosynthesis of various plant secondary metabolites (map00999)
Biosynthesis of secondary metabolites (map01110)

Functional classification:
KEGG Orthology (KO) > Brite Hierarchies > Protein families: metabolism > Glycosyltransferases
Enzymes > 2. Transferases > 2.4  Glycosyltransferases > 2.4.1  Hexosyltransferases > 2.4.1.367  ginsenoside 6-O-glucosyltransferase
Glycosyltransferases > Others > Hydrophobic molecule

Cross-references:
CAZy: GT1

References:
Wei W et al. Characterization of Panax ginseng UDP-Glycosyltransferases Catalyzing Protopanaxatriol and Biosyntheses of Bioactive Ginsenosides F1 and Rh1 in Metabolically Engineered Yeasts. Mol Plant 8:1412-24 (2015) doi:10.1016/j.molp.2015.05.010
